Pathway: biphenyl degradation
Organism: Sphingomonas paucimobilis (Pseudomonas paucimobilis)

Class: Xenobiotic degradation

Sub-pathway: 2-hydroxy-2,4-pentadienoate and benzoate from biphenyl
Step 3 of 4: Biphenyl-2,3-diol 1,2-dioxygenase, gene bphC, UniProt P11122, EC 1.13.11.39
  biphenyl-2,3-diol + O2 = 2-hydroxy-6-oxo-6-phenylhexa-2,4-dienoate + H(+) [RHEA:14413]
  Cofactors: Fe(2+)
